Beta-nerve growth factor (NGF, UniProt P01138)

Organism: Homo sapiens

Function:
Nerve growth factor is important for the development and maintenance of the sympathetic and sensory nervous systems. Extracellular ligand for the NTRK1 and NGFR receptors, activates cellular signaling cascades through those receptor tyrosine kinase to regulate neuronal proliferation, differentiation and survival. Inhibits metalloproteinase dependent proteolysis of platelet glycoprotein VI (PubMed:20164177).

Reactions it takes part in:
Tumor necrosis factor receptor superfamily member 16 (NGFR) + Beta-nerve growth factor + Kallikrein-2 (KLK2) + Dolichol phosphate-mannose biosynthesis regulatory protein (DPM2) => [NGF-NGFR complex:DPM2-KLK2-NGF complex:Tumor necrosis factor receptor superfamily member 16 (NGFR):1-phosphatidylinositol 4,5-bisphosphate phosphodiesterase gamma-1 (PLCG1):Lysophosphatidic acid receptor 4]
DPM2-KLK2-NGF-NGFR complex + Tumor necrosis factor receptor superfamily member 16 (NGFR) + 1-phosphatidylinositol 4,5-bisphosphate phosphodiesterase gamma-1 (PLCG1) + Lysophosphatidic acid receptor 4 => [DPM2-KLK2-NGF-NGFR complex:Dolichol phosphate-mannose biosynthesis regulatory protein (DPM2):Kallikrein-2 (KLK2):Beta-nerve growth factor:Tumor necrosis factor receptor superfamily member 16 (NGFR):1-phosphatidylinositol 4,5-bisphosphate phosphodiesterase gamma-1 (PLCG1):Lysophosphatidic acid receptor 4]
[DPM2-KLK2-NGF-NGFR complex:Dolichol phosphate-mannose biosynthesis regulatory protein (DPM2):Kallikrein-2 (KLK2):Beta-nerve growth factor:Tumor necrosis factor receptor superfamily member 16 (NGFR):1-phosphatidylinositol 4,5-bisphosphate phosphodiesterase gamma-1 (PLCG1):Lysophosphatidic acid receptor 4] + Water => PIP2

Regulation:
Beta-nerve growth factor activates (+) Protein BTG2